Relations of Saccharomyces cerevisiae AMD2 in KEGG, through Pathway Commons
Pathway Commons derived these pairs by rule from the database's reactions. Any PMIDs belong to those reactions, and may not test the pair.

AMD2 catalyses a step that precedes the step catalysed by BAT1; TRP3.
AMD2 controls consumption of 2-phenylacetamide; monocarboxylic acid amide.
AMD2 controls production of monocarboxylic acid anion; phenylacetic acid.